# UDP-D-galactose + G00072 <=> UDP + G00073
KEGG reaction R06192

Equation
UDP-D-galactose + G00072 <=> UDP + G00073

Pathways
- Glycosphingolipid biosynthesis - lacto and neolacto series (map00601)

Enzymes
- (EC 2.4.1.-)
